MNXR162070: Phospholipid: diacylglycerol acyltransferase (16:0/16:0/18:2(9Z,12Z))

Reaction: Phosphatidylethanolamine(18:0/18:2(9Z,12Z)) + 1,2-dihexadecanoyl-sn-glycerol = Triacylglycerol (16:0/16:0/18:2(9Z,12Z)) + 1-octadecanoyl-sn-glycero-3-phosphoethanolamine
Not balanced or not checked.
Compounds:
- Phosphatidylethanolamine(18:0/18:2(9Z,12Z)) (MNXM1093869; biggM:pe180182n6)
- 1,2-dihexadecanoyl-sn-glycerol (MNXM3132; chebi:82929), C35H68O5, charge 0, SMILES CCCCCCCCCCCCCCCC(=O)OC[C@H](CO)OC(=O)CCCCCCCCCCCCCCC
- Triacylglycerol (16:0/16:0/18:2(9Z,12Z)) (MNXM1094174; biggM:tag160160182n6)
- 1-octadecanoyl-sn-glycero-3-phosphoethanolamine (MNXM722840; chebi:75036), C23H48NO7P, charge 0, SMILES CCCCCCCCCCCCCCCCCC(=O)OC[C@@H](O)COP(=O)([O-])OCC[NH3+]

The same reaction in each source database:
- BiGG PLDAGAT_PALM_PALM_LNA_PE_12_c (Phospholipid: diacylglycerol acyltransferase (16:0/16:0/18:2(9Z,12Z))): 1-Acyl-sn-glycero-3-phosphoethanolamine (n-C18:0) + Triacylglycerol (16:0/16:0/18:2(9Z,12Z)) = 1,2-Diacyl-sn-glycerol (dihexadecanoyl, n-C16:0) + Phosphatidylethanolamine(18:0/18:2(9Z,12Z))
